Regulon: LutR regulon
Organism: Bacillus licheniformis DSM 13
Source: RegPrecise 3
Regulator type: Transcription factor
Regulation mode: repressor
Size: 5 genes in 2 operons
Method: comparative genomics reconstruction; positions are relative to the first gene's start codon
Biological process: Lactate utilization
Effector: L-lactate
Regulator family: GntR/Others
Regulator locus tag: BLi03676
Regulog: LutR - Bacillales

Regulated operons:
- lutR-lutA-lutB-lutC. Site: CTAGTCATCTGATGACATG at -171 (score 5.9). Genes: lutR (BLi03676): Transcriptional regulator of L-lactate utilization, GntR family; lutA (BLi03675): Predicted L-lactate dehydrogenase, Fe-S oxidoreductase subunit; lutB (BLi03674): Predicted L-lactate dehydrogenase, Iron-sulfur cluster-binding subunit; lutC (BLi03673): Predicted L-lactate dehydrogenase, hypothetical protein subunit.
- lutP. Site: CATGTCATCAGATGACTAG at -55 (score 5.7). Genes: lutP (BLi03677): L-lactate permease.
